Organism: Homo sapiens
Source: UniProt keyword, keyword

Members (8):
1. GCLC, GCLM, GGT1, GGT3P, GGT5, GGT6, GGT7, GSS

Category: Glutathione biosynthesis